Gart: innate immunity interactions
Curated in InnateDB. Organism: Mus musculus.

- Eed physically associates with Gart (physical association). coimmunoprecipitation, stem cell, embryo, PMID 24457600